MNXR199506: reaction in the MetaNetX namespace

Reaction: 4-O-demethylbarbatate + H(+) + 2 a holo acp domain within a [polyketide synthase] = 2 3-methylorsellinoyl-[pks] + H2O
Mass and charge balanced.
Compounds:
- 4-O-demethylbarbatate (MNXM1377799; chebi:192547), C18H17O7, charge -1, SMILES CC1=CC(OC(=O)C2=C(O)C(C)=C(O)C=C2C)=C(C)C(O)=C1C(=O)[O-]
- H(+) (MNXM1; mnx:PROTON), H, charge 1, SMILES [H+]
- a holo acp domain within a [polyketide synthase] (MNXM3339; metacycM:Polyketide-ACP-Proteins), C14H25N3O8PS*2, charge -1, SMILES [*]N[C@@H](COP(=O)([O-])OCC(C)(C)[C@@H](O)C(=O)NCCC(=O)NCCS)C([*])=O
- 3-methylorsellinoyl-[pks] (MNXM1562634; metacycM:3-methylorsellinoyl-PKS), C23H33N3O11PS*2, charge -1, SMILES [*]N[C@@H](COP(=O)([O-])OCC(C)(C)[C@@H](O)C(=O)NCCC(=O)NCCSC(=O)C1=C(O)C(C)=C(O)C=C1C)C([*])=O
- H2O (WATER; mnx:WATER), H2O, charge 0, SMILES [H]O[H]

The same reaction in each source database:
- MetaCyc RXN-22752: 2 3-methylorsellinoyl-[pks] + H2O => 4-O-demethylbarbatate + 2 a holo acp domain within a [polyketide synthase] + H+
